Organism: Homo sapiens

Complexes listed under this subunit:
1. [this subunit], RAD18 [PDB, SPIKE; PDB:2ybf]

Subunit: UBE2B